MNXR168821: aliphatic nitrilase

Reaction: an aliphatic nitrile (MNXM728771) + 2 H2O (WATER) = NH4(+) (MNXM729302) + a carboxylate (MNXM739611)
Not balanced or not checked.
Compounds:
- an aliphatic nitrile (MNXM728771; chebi:80291), CN*, charge 0, SMILES [*]C#N
- H2O (WATER; mnx:WATER), H2O, charge 0, SMILES [H]O[H]
- NH4(+) (MNXM729302; chebi:28938), H4N, charge 1, SMILES [H][N+]([H])([H])[H]
- a carboxylate (MNXM739611; chebi:29067), CO2*, charge -1, SMILES [*]C(=O)[O-]
EC numbers: 3.5.5.7 (aliphatic nitrilase)

The same reaction in each source database:
- Rhea 46188: an aliphatic nitrile + 2 H2O = a carboxylate + NH4(+)
